Stereoselective and Regioselective Synthesis of Heterocycles via Copper-Catalyzed Additions of Amine Derivatives and Alcohols to Alkenes
Stereoselective and Regioselective Synthesis of Heterocycles via Copper-Catalyzed Additions of Amine Derivatives and Alcohols to Alkenes. Sherry R. Chemler, et al. J Org Chem. ;82(21):11311-11325. PMC5782808, SF13

While the most reactive exogenous styrenes enabled the desired intermolecular radical addition over the competing intramolecular radical addition onto the pendant arylsulfonyl group, less reactive radical acceptors like benzofuran required use of the N-methanesulfonyl derivative to remove the possibility of intramolecular radical cyclization. A surprising effect on enantioselectivity was also observed: reaction of N-mesyl-2-allylaniline with 1,1-diphenylethylene gave the carboamination adduct in 83% ee while the benzofuran adduct was obtained in 58% ee (). We rationalized this by envisioning N–C bond cleavage of the alkyl carbon radical intermediate to give an aminyl radical intermediate. Any subsequent ring closure of the resulting aminyl radical onto its alkene would give a racemic carbon radical, and this side reactivity would be evident in the product enantiomeric excess. The comparatively lower reactivity of benzofuran and likely the stability of the arylsulfonyl aminyl radical (vide infra) renders the N–C bond-cleavage pathway competitive.
